Iron
Gallus gallus, Comparative Toxicogenomics Database, MeSH D007501

Interactions in context:
- [Silicon Dioxide co-treated with Iron] results in increased expression of IL8L1 mRNA (PMID 31654707)
- [titanium dioxide co-treated with Iron] results in increased expression of IL8L1 mRNA (PMID 31654707)
- [Silicon Dioxide co-treated with Iron] results in increased expression of LITAF mRNA (PMID 31654707)
- [titanium dioxide co-treated with Iron] results in increased expression of LITAF mRNA (PMID 31654707)
- [Silicon Dioxide co-treated with Iron] results in increased expression of NFKB1 mRNA (PMID 31654707)
- [Silicon Dioxide co-treated with Iron] results in increased expression of SLC11A2 mRNA (PMID 31654707)
- [titanium dioxide co-treated with Iron] results in increased expression of SLC11A2 mRNA (PMID 31654707)
- [titanium dioxide co-treated with Iron] results in increased expression of SLC39A1 mRNA (PMID 31654707)
- [Silicon Dioxide co-treated with Iron] results in increased expression of SLC40A1 mRNA (PMID 31654707)
- [titanium dioxide co-treated with Iron] results in increased expression of SLC40A1 mRNA (PMID 31654707)
- [Silicon Dioxide co-treated with Iron] results in increased expression of SLC5A1 mRNA (PMID 31654707)
- [titanium dioxide co-treated with Iron] results in increased expression of SLC5A1 mRNA (PMID 31654707)

Effects on cell and tissue processes:
- [[4-(6-bromo-1,3-benzodioxol-5-yl)-3a,4,5,9b-3H-cyclopenta(c)quinoline co-treated with bisphenol A] affects cellular iron ion homeostasis] which results in increased abundance of Iron, in Hepatocytes, Cell Line, Tumor (PMID 37454720)
- [Arsenic affects cellular iron ion homeostasis] which results in increased abundance of Iron, in Liver, Cell Line, Tumor, Intracellular Space (PMID 37201840)
- asiatic acid inhibits the reaction [[lipopolysaccharide, E coli O55-B5 affects cellular iron ion homeostasis] which results in increased abundance of Iron], in Kidney, Intracellular Space (PMID 36244460)
- [bisphenol A affects cellular iron ion homeostasis] which results in increased abundance of Iron, in Thymus Gland (PMID 39095152)
- [bisphenol A affects cellular iron ion homeostasis] which results in increased abundance of Iron, in Lymphocytes, Cell Line, Tumor (PMID 39095152)
- [bisphenol A affects cellular iron ion homeostasis] which results in increased abundance of Iron, in Hepatocytes, Cell Line, Tumor (PMID 37454720)
- bisphenol A promotes the reaction [[Selenium deficiency affects cellular iron ion homeostasis] which results in increased abundance of Iron], in Thymus Gland (PMID 39095152)
- bisphenol A promotes the reaction [[Selenium deficiency affects cellular iron ion homeostasis] which results in increased abundance of Iron], in Lymphocytes, Cell Line, Tumor (PMID 39095152)
- Chloroquine inhibits the reaction [[Arsenic affects cellular iron ion homeostasis] which results in increased abundance of Iron], in Liver, Cell Line, Tumor, Intracellular Space (PMID 37201840)
- Deferoxamine inhibits the reaction [[Arsenic affects cellular iron ion homeostasis] which results in increased abundance of Iron], in Liver, Cell Line, Tumor, Intracellular Space (PMID 37201840)
- ferrostatin-1 inhibits the reaction [[Arsenic affects cellular iron ion homeostasis] which results in increased abundance of Iron], in Liver, Cell Line, Tumor, Intracellular Space (PMID 37201840)
- [lipopolysaccharide, E coli O55-B5 affects cellular iron ion homeostasis] which results in increased abundance of Iron, in Kidney, Intracellular Space (PMID 36244460)
- [Selenium deficiency affects cellular iron ion homeostasis] which results in increased abundance of Iron, in Thymus Gland (PMID 39095152)
- [Selenium deficiency affects cellular iron ion homeostasis] which results in increased abundance of Iron, in Lymphocytes, Cell Line, Tumor (PMID 39095152)
- Selenium deficiency promotes the reaction [[bisphenol A affects cellular iron ion homeostasis] which results in increased abundance of Iron], in Thymus Gland (PMID 39095152)
- Selenium deficiency promotes the reaction [[bisphenol A affects cellular iron ion homeostasis] which results in increased abundance of Iron], in Lymphocytes, Cell Line, Tumor (PMID 39095152)
- [[Arsenic affects iron ion homeostasis] which results in increased abundance of Iron] which results in increased ferroptosis, in Liver (PMID 37201840)
- [[Arsenic affects iron ion homeostasis] which results in increased abundance of Iron] which results in increased ferroptosis, in Serum (PMID 37201840)
- [2-ethylhexyldiphenylphosphate affects iron ion homeostasis] which results in increased abundance of Iron, in Liver (PMID 36228718)
- [Arsenic affects iron ion homeostasis] which results in increased abundance of Iron, in Liver (PMID 37201840)
- [Arsenic affects iron ion homeostasis] which results in increased abundance of Iron, in Serum (PMID 37201840)
- [bisphenol A affects iron ion homeostasis] which results in increased abundance of Iron, in Liver (PMID 37454720)
- Sodium Selenite inhibits the reaction [[T-2 Toxin results in increased positive regulation of ferroptosis] which results in increased abundance of Iron], in Cell Line (PMID 37951346)
- [T-2 Toxin results in increased positive regulation of ferroptosis] which results in increased abundance of Iron, in Cell Line (PMID 37951346)
- [Ascorbic Acid co-treated with Iron] results in increased response to oxidative stress, in Retina, Cells, Cultured (PMID 9804146)
- Ascorbic Acid inhibits the reaction [[Ascorbic Acid co-treated with Iron] results in increased response to oxidative stress], in Retina, Cells, Cultured (PMID 9804146)
- flupirtine inhibits the reaction [[Ascorbic Acid co-treated with Iron] results in increased response to oxidative stress], in Retina, Cells, Cultured (PMID 9804146)
- Melatonin inhibits the reaction [[Ascorbic Acid co-treated with Iron] results in increased response to oxidative stress], in Retina, Cells, Cultured (PMID 9804146)
